protein sprouty homolog 1
KEGG ortholog K04704
Symbol: SPRY1

## Functional classification
  KEGG Orthology (KO) > Not Included in Pathway or Brite > Unclassified: signaling and cellular processes > Signaling proteins

## Genes in model organisms
  Homo sapiens (human): SPRY3, SPRY1, SPRY2, SPRY4
  Mus musculus (house mouse): Spry1
  Rattus norvegicus (rat): Spry1
  Danio rerio (zebrafish): spry1

## References
  Mason JM et al. Sprouty proteins: multifaceted negative-feedback regulators of receptor tyrosine kinase signaling. Trends Cell Biol 16:45-54 (2006) doi:10.1016/j.tcb.2005.11.004
